Reaction: UTP + alpha-D-Aldose 1-phosphate = diphosphate + a UDP-monosaccharide
Not balanced or not checked.
Compounds:
- UTP (MNXM1101474; chebi:46398), C9H11N2O15P3, charge -4, SMILES O=C1C=CN([C@@H]2O[C@H](COP(=O)([O-])OP(=O)([O-])OP(=O)([O-])[O-])[C@@H](O)[C@H]2O)C(=O)N1
- alpha-D-Aldose 1-phosphate (MNXM733629; keggC:C00991)
- diphosphate (MNXM11; chebi:33019), HO7P2, charge -3, SMILES [H]OP(=O)([O-])OP(=O)([O-])[O-]
- a UDP-monosaccharide (MNXM5982; chebi:140359), C9H11N2O12P2*, charge -2, SMILES [*]OP(=O)([O-])OP(=O)([O-])OC[C@H]1O[C@@H](N2C=CC(=O)NC2=O)[C@H](O)[C@@H]1O

The same reaction in each source database:
- KEGG: UTP + alpha-D-Aldose 1-phosphate <=> Diphosphate + UDP-sugar

Names: UTP:monosaccharide-1-phosphate uridylyltransferase; UTP-monosaccharide-1-phosphate uridylyltransferase
EC numbers: 2.7.7.64 (UTP-monosaccharide-1-phosphate uridylyltransferase)
Source identifiers: KEGG R08845
MetaNetX MNXR150439
